MNXR206503: reaction in the MetaNetX namespace

Reaction: UDP + 3,3',5'-triiodo-L-thyronine-beta-D-glucuronoside + H(+) = UDP-alpha-D-glucuronate + 3,3',5'-triiodo-D-thyronine
Mass and charge balanced.
Compounds:
- UDP (MNXM1102128; chebi:58223), C9H11N2O12P2, charge -3, SMILES O=C1C=CN([C@@H]2O[C@H](COP(=O)([O-])OP(=O)([O-])[O-])[C@@H](O)[C@H]2O)C(=O)N1
- 3,3',5'-triiodo-L-thyronine-beta-D-glucuronoside (MNXM166073; biggM:CE2878), C21H19I3NO10, charge -1, SMILES N[C@H](CC1=CC(I)=C(OC2=CC(I)=C(OC3O[C@H](C(=O)O)[C@H](O)[C@H](O)[C@@H]3O)C(I)=C2)C=C1)C(=O)[O-]
- H(+) (MNXM1; mnx:PROTON), H, charge 1, SMILES [H+]
- UDP-alpha-D-glucuronate (MNXM1104890; chebi:58052), C15H19N2O18P2, charge -3, SMILES O=C1C=CN([C@@H]2O[C@H](COP(=O)([O-])OP(=O)([O-])O[C@H]3O[C@H](C(=O)[O-])[C@@H](O)[C@H](O)[C@H]3O)[C@@H](O)[C@H]2O)C(=O)N1
- 3,3',5'-triiodo-D-thyronine (MNXM1412154; chebi:232361), C15H12I3NO4, charge 0, SMILES N[C@H](CC1=CC(I)=C(OC2=CC(I)=C(O)C(I)=C2)C=C1)C(=O)O

The same reaction in each source database:
- VMH RE0921C: UDP-D-glucuronate + 3,3,5 - triiodothyronine => h + UDP + 3,3,5-triiodo-L-thyronine-beta-D-glucuronoside
- VMH RE0921R: UDP-D-glucuronate + 3,3,5 - triiodothyronine => h + UDP + 3,3,5-triiodo-L-thyronine-beta-D-glucuronoside
